Pathway figure: Analysis of pathways related to energy metabolism
Paper: De novo transcriptomic assembly and profiling of Rigidoporus microporus during saprotrophic growth on rubber wood. Abbot O. Oghenekaro, et al. BMC Genomics. 2016;17:234. PMC4791870, Fig. 7
Text mining of the figure suggests these Homo sapiens genes: PLXNA3

Caption: Analysis of pathways related to energy metabolism. The pathway map shows selected steps from KEGG pathways of the Glycolysis/Gluconeogenesis (http://www.kegg.jp/kegg-bin/show_pathway?ko00010) and Citric acid cycle (http://www.kegg.jp/kegg-bin/show_pathway?ko00020). Red indicates up-regulation and yellow, down-regulation in the treatment (W). Boxes with both red and yellow colours indicates cases were some unigenes coding for a particular enzyme were up-regulated while others were down-regulated in treatment (W). The enzymes are indicated with the EC numbers: EC:1.1.1.2, alcohol dehydrogenase (NADP+); EC:1.1.1.37, malate dehydrogenase; EC:1.1.1.41, isocitrate dehydrogenase (NAD+); EC:1.2.1.12, glyceraldehyde 3-phosphate dehydrogenase; EC:2.3.1.12, pyruvate dehydrogenase E2 component (dihydrolipoamide acetyltransferase); EC:2.3.1.61, 2-oxoglutarate dehydrogenase E2 component (dihydrolipoamide succinyltransferase); EC:2.3.3.1, citrate synthase; EC:2.7.1.40, pyruvate kinase; EC:2.7.2.3, phosphoglycerate kinase; EC:3.1.3.11, fructose-1,6-bisphosphatase I; EC:4.2.1.11, enolase; EC:4.1.2.13, fructose-bisphosphate aldolase, class I); EC:5.3.1.9, glucose-6-phosphate isomerase; EC:5.4.2.11, 2,3-bisphosphoglycerate-dependent phosphoglycerate mutase; EC:5.4.2.2, phosphoglucomutase; EC:6.2.1.1, acetyl-CoA synthetase
